Organism: Mannheimia succiniciproducens (strain KCTC 0769BP / MBEL55E)

Member: Cysteine desulfurase IscS, gene iscS (MS1726), UniProt Q65RS7, EC 2.8.1.7
  (sulfur carrier)-H + L-cysteine = (sulfur carrier)-SH + L-alanine [RHEA:43892]
  Cofactors: pyridoxal 5'-phosphate
  Location: Cytoplasm
  Evidence for the pathway: by sequence model

Pathway: iron-sulfur cluster biosynthesis (cofactor biosynthesis) in Mannheimia succiniciproducens (strain KCTC 0769BP / MBEL55E).
